Curated chemical-gene interactions, Comparative Toxicogenomics Database
Organism: Drosophila melanogaster

Effects on cell and tissue processes:
- the compound analog inhibits the reaction [C9ORF72 protein alternative form results in increased neuron death], in Retina, Neurons, Lysosomes (PMID 33661518)

Compound: 4-phenylbutyric acid (MeSH C075773)
